One subsystem of Swainston2016 - Reconstruction of human metabolic network (Recon 2.2) (BioModels MODEL1603150001), a genome-scale metabolic model of Homo sapiens: 252 reactions and 73 genes (part 1 of 2).

- water + leukotriene C4(2-) ⇌ glycine + leukotriene F4 in the cytoplasm. Leukotriene C4 carboxypeptidase (EC 2.3.2.2), no gene assigned. PMID 12729612. Converts leukotriene C4 (LTC4) to leukotriene F4 (LTF4). NJ
- water + leukotriene D4 ⇌ glycine + leukotriene E4(1-) in the cytoplasm. Leukotriene D4 dipeptidase (EC 2.3.2.2), no gene assigned. PMID 11160764, 3001504. Converts leukotriene D4 (LTD4) to leukotriene E4 (LTE4). unknown compartmentalization, cytosolic by default NJ
- L-glutamate(1-) + leukotriene E4(1-) ⇌ water + leukotriene F4 in the cytoplasm. Gamma-glutamyltransferase (EC 2.3.2.2), no gene assigned. PMID 12729612. Converts leukotriene E4 (LTE4) to leukotriene D4 (LTE4). NJ
- acetyl-CoA(4-) + leukotriene E4(1-) ⇌ proton + coenzyme A(4-) + N-acetyl-leukotriene E4 in the cytoplasm. RE2360, no gene assigned. PMID 10833489, 9526099, 9755286, 9870464.
- ATP(4-) + coenzyme A(4-) + 6,7-dihydro-5-oxo-leukotriene B4 ⇌ AMP(2-) + diphosphate(3-) + 5-oxo-12(R)-hydroxy-eicosa-8E,10E,14Z-trienoyl-CoA in the cytoplasm. RE3335 (EC 6.2.1.3), encoded by ACSL6 [HGNC:16496]. PMID 9784915.
- ATP(4-) + coenzyme A(4-) + 6,7-dihydro-5-oxo-12-epi-leukotriene B ⇌ AMP(2-) + diphosphate(3-) + 5-oxo-12(S)-hydroxy-eicosa-8E,10E,14Z-trienoyl-CoA in the cytoplasm. RE3345 (EC 6.2.1.3), encoded by ACSL6 [HGNC:16496]. PMID 9784915. IT - fixed proton
- ATP(4-) + coenzyme A(4-) + 10,11-dihydro-leukotriene B4 ⇌ AMP(2-) + diphosphate(3-) + 10,11-dihydro-LTB4-CoA in the cytoplasm. RE3446 (EC 6.2.1.3), encoded by ACSL6 [HGNC:16496]. PMID 9784915.
- ATP(4-) + coenzyme A(4-) + 20-hydroxy-20-oxoleukotriene B4(2-) ⇌ AMP(2-) + diphosphate(3-) + 20-CoA-20-oxo-leukotriene B4 in the cytoplasm. RE3562 (EC 6.2.1.3), encoded by ACSL6 [HGNC:16496]. PMID 9784915.
- water + 3-oxo-10(R)-hydroxy-octadeca-6E,8E,12Z-trienoyl-CoA ⇌ proton + coenzyme A(4-) + 3-oxo-10(R)-hydroxy-octadeca-6E,8E,12Z-trienoate in the cytoplasm. RE3339 (EC 3.1.2.2), encoded by ACOT1 [HGNC:33128] or ACOT6 [HGNC:33159] or BAAT [HGNC:932]. PMID 11673457.
- water + 3-oxo-10(S)-hydroxy-octadeca-6E,8E,12Z-trienoyl-CoA ⇌ proton + coenzyme A(4-) + 3-oxo-10(S)-hydroxy-octadeca-6E,8E,12Z-trienoate in the cytoplasm. RE3343 (EC 3.1.2.2), encoded by ACOT1 [HGNC:33128] or ACOT6 [HGNC:33159] or BAAT [HGNC:932]. PMID 11673457. IT - fixed proton
- water + 3(S),10(R)-OH-octadeca-6-trans-4,12-cis-trienoyl-CoA ⇌ proton + coenzyme A(4-) + 3(S),10(R)-OH-octadeca-6-trans-4,12-cis-trienoate in the cytoplasm. RE3444 (EC 3.1.2.2), encoded by ACOT1 [HGNC:33128] or ACOT6 [HGNC:33159] or BAAT [HGNC:932]. PMID 11673457.
- water + 18-CoA-18-oxo-dinorleukotriene B4 ⇌ proton + coenzyme A(4-) + omega-carboxy-trinor-leukotriene B4 in the cytoplasm. RE3560 (EC 3.1.2.2), encoded by ACOT1 [HGNC:33128] or ACOT6 [HGNC:33159] or BAAT [HGNC:932]. PMID 11673457.
- glutathionate(1-) + leukotriene A4(1-) → leukotriene C4(2-) in the endoplasmic reticulum. Leukotriene C4 synthase (EC 4.4.1.20), encoded by LTC4S [HGNC:6719] or MGST2 [HGNC:7063] or MGST3 [HGNC:7064]. PMID 11160764. previous EC 2.5.1.37 EC: 4.4.1.20 NJ
- water + leukotriene C4(2-) ⇌ L-glutamate(1-) + leukotriene D4 in the endoplasmic reticulum. Gamma-glutamyltransferase 5 (EC 2.3.2.2), encoded by GGT5 [HGNC:4260]. PMID 18357468, 18357469, 6120203. Cleaves the gamma-glutamyl peptide bond of glutathione conjugates, but maybe not glutathione itself. Converts leukotriene C4 (LTC4) to leukotriene D4 (LTD4). NJ
- water + anandamide ⇌ arachidonate + ethanolaminium(1+) in the cytoplasm. RE1978, no gene assigned. PMID 11585048, 12023533, 12060782.
- dioxygen + arachidonate → 12(S)-HPETE(1-) in the cytoplasm. Arachidonate 12-lipoxygenase (EC 1.13.11.31), encoded by ALOX12 [HGNC:429]. PMID 2217179, 2377602.
- dioxygen + arachidonate → 12(R)-HPETE in the cytoplasm. Arachidonate 12-lipoxygenase R (EC 1.13.11.31), encoded by ALOX12B [HGNC:430]. PMID 9618483.
- dioxygen + arachidonate → 15(S)-HPETE(1-) in the cytoplasm. Arachidonate 15-lipoxygenase (EC 1.13.11.33), encoded by ALOX15 [HGNC:433] or ALOX15B [HGNC:434]. PMID 11839751. Converts arachidonic acid to 15S-hydroperoxyeicosatetraenoic acid. Also acts on C-12 of arachidonate as well as on linoleic acid. NJ
- dioxygen + arachidonate → 5(S)-HPETE(1-) in the cytoplasm. Arachidonate 5-lipoxygenase (EC 1.13.11.34), encoded by ALOX5 [HGNC:435]. PMID 2829172. cofactors + usage still not clear see version ALOX5b for ATP concomittant hydrolysis - literature notes in vitro requirement for Ca and ATP for activity in addition to Fe
- 5(S)-HPETE(1-) → water + leukotriene A4(1-) in the cytoplasm. Arachidonate 5-lipoxygenase (EC 1.13.11.34), encoded by ALOX5 [HGNC:435]. PMID 2829172, 11160764. cofactors + usage still not clear unknown mechanism - biochemistry supported by PMID: 2829172, 11160764
- water + leukotriene A4(1-) → leukotriene B4(1-) in the cytoplasm. Leukotriene A-4 hydrolase (EC 3.3.2.6), encoded by LTA4H [HGNC:6710]. PMID 7918238.
- NAD(1-) + leukotriene B4(1-) ⇌ proton + NADH(2-) + 12-dehydro-leukotriene B4 in the cytoplasm. RE3010 (EC 1.1.1.184), encoded by CBR1 [HGNC:1548] or CBR3 [HGNC:1549]. PMID 11368003, 9799565, 9862787.
- glutathionate(1-) + 12-dehydro-leukotriene B4 ⇌ 12-oxo-c-LTB3 in the cytoplasm. RE1818 (EC 2.5.1.18), no gene assigned. PMID 8244977.
- proton + NADPH(4-) + 12-oxo-c-LTB3 ⇌ NADP(3-) + 10,11-dihydro-12R-hydroxy-leukotriene C4 in the cytoplasm. RE1819 (EC 1.1.1.184), encoded by CBR1 [HGNC:1548] or CBR3 [HGNC:1549]. PMID 8244977.
- NADP(3-) + prostaglandin F2alpha(1-) ⇌ proton + NADPH(4-) + prostaglandin H2(1-) in the cytoplasm. RE2799 (EC 1.1.1.188), no gene assigned. PMID 12543809, 7948008.
- proton + NADPH(4-) + 15-dehydro-prostaglandin E1(1-) → NADP(3-) + prostaglandin E1(1-) in the cytoplasm. Carbonyl reductase [NADPH] 1 (EC 1.1.1.197), encoded by CBR1 [HGNC:1548]. PMID 8740524, 9740676. multiple EC EC 1.1.1.189 EC 1.1.1.197 NJ
- NADP(3-) + 6-trans-leukotriene B4 ⇌ proton + NADPH(4-) + 5-oxo-6-trans-leukotriene B4 in the cytoplasm. RE3307 (EC 1.1.1.184), encoded by CBR1 [HGNC:1548] or CBR3 [HGNC:1549]. PMID 9694844.
- proton + NADPH(4-) + prostaglandin E2(1-) → NADP(3-) + prostaglandin F2alpha(1-) in the cytoplasm. Carbonyl reductase [NADPH] 1 (EC 1.1.1.197), encoded by CBR1 [HGNC:1548]. PMID 8740524, 9740676. multiple EC EC 1.1.1.189 EC 1.1.1.197 NJ
- proton + NADPH(4-) + 5-oxo-6E-12-epi-leukotriene B4 ⇌ NADP(3-) + 6,7-dihydro-5-oxo-12-epi-leukotriene B in the cytoplasm. RE3308 (EC 1.14.14.1), no gene assigned. PMID 9694844.
- NADP(3-) + 6,7-dihydro-leukotriene B4 ⇌ proton + NADPH(4-) + 6,7-dihydro-5-oxo-leukotriene B4 in the cytoplasm. RE3310 (EC 1.14.14.1), no gene assigned. PMID 9694844.
- 2 dioxygen + proton + NADPH(4-) + arachidonate → water + NADP(3-) + prostaglandin H2(1-) in the cytoplasm. Prostaglandin G/H synthase (EC 1.14.99.1), encoded by PTGS1 [HGNC:9604] or PTGS2 [HGNC:9605]. PMID 14511332, 1907252.
- proton + NADPH(4-) + 10,11-dihydro-12-oxo-LTB4 ⇌ NADP(3-) + 10,11-dihydro-leukotriene B4 in the cytoplasm. RE3432 (EC 1.1.1.184), encoded by CBR1 [HGNC:1548] or CBR3 [HGNC:1549]. PMID 8244977, 9862787.
- 10,11-dihydro-leukotriene B4 ⇌ 10,11-dihydro-12-epi-leukotriene B4 in the cytoplasm. RE3431, no gene assigned. PMID 8244977, 9862787.
- dioxygen + proton + NADPH(4-) + 10,11-dihydro-12-epi-leukotriene B4 → water + NADP(3-) + 20-OH-10,11-dihydro-leukotriene B4 in the cytoplasm. RE3434 (EC 1.14.13.30), no gene assigned. PMID 8244977, 9862787.
- dioxygen + proton + NADPH(4-) + 20-OH-10,11-dihydro-leukotriene B4 → water + NADP(3-) + 10,11-dihydro-20-dihydroxy-LTB4 in the cytoplasm. RE3436 (EC 1.14.13.30), no gene assigned. PMID 8244977, 9862787.
- dioxygen + proton + NADPH(4-) + 10,11-dihydro-20-dihydroxy-LTB4 → water + NADP(3-) + 10,11-dihydro-20-trihydroxy-leukotriene B4 in the cytoplasm. RE3435 (EC 1.14.13.30), no gene assigned. PMID 8244977, 9862787.
- 10,11-dihydro-20-trihydroxy-leukotriene B4 ⇌ water + proton + 20-COOH-10,11-dihydro-LTB4 in the cytoplasm. RE3437, no gene assigned. PMID 8244977, 9862787.
- proton + NADPH(4-) + 20-hydroxy-20-oxoleukotriene B4(2-) ⇌ NADP(3-) + 20-COOH-10,11-dihydro-LTB4 in the cytoplasm. RE3597 (EC 1.1.1.184), encoded by CBR1 [HGNC:1548] or CBR3 [HGNC:1549]. PMID 8847485, 9862787.
- NADP(3-) + 5-HEPE ⇌ proton + NADPH(4-) + 5-oxo-EPE in the cytoplasm. RE3502 (EC 1.1.1.184), encoded by CBR1 [HGNC:1548] or CBR3 [HGNC:1549]. PMID 8847485.
- dioxygen + proton + NADPH(4-) + 20-hydroxy-leukotriene B4(1-) → water + NADP(3-) + 20-dihydroxyleukotriene B4 in the cytoplasm. RE3014 (EC 1.14.13.30), no gene assigned. PMID 11368003, 9799565, 9862787.
- dioxygen + proton + NADPH(4-) + 20-dihydroxyleukotriene B4 → water + NADP(3-) + 20-trihydroxy-leukotriene-B4 in the cytoplasm. RE3015 (EC 1.14.13.30), no gene assigned. PMID 11368003, 9799565, 9862787.
- proton + NADPH(4-) + S-(9-deoxy-delta9,12-PGD2)-glutathione ⇌ NADP(3-) + S-(11-OH-9-deoxy-delta9,12-PGD2)-glutathione in the cytoplasm. RE3536 (EC 1.1.1.188), no gene assigned. PMID 9755286.
- proton + NADPH(4-) + S-(9-deoxy-delta12-PGD2)-glutathione ⇌ NADP(3-) + S-(11-hydroxy-9-deoxy-delta12-PGD2)-glutathione in the cytoplasm. RE3537 (EC 1.1.1.188), no gene assigned. PMID 9755286.
- proton + NADPH(4-) + 12-oxo-20-carboxy-leukotriene B4 ⇌ NADP(3-) + 12-oxo-10,11-dihydro-20-COOH-LTB4 in the cytoplasm. RE3596 (EC 1.1.1.184), encoded by CBR1 [HGNC:1548] or CBR3 [HGNC:1549]. PMID 8244977, 9862787.
- dioxygen + proton + NADPH(4-) + 12-dehydro-leukotriene B4 → water + NADP(3-) + 12-oxo-20-hydroxy-leukotriene B4 in the cytoplasm. RE3018 (EC 1.14.13.30), no gene assigned. PMID 11368003, 9799565, 9862787.
- dioxygen + proton + NADPH(4-) + 12-oxo-20-hydroxy-leukotriene B4 → water + NADP(3-) + 12-oxo-20-dihydroxy-leukotriene B4 in the cytoplasm. RE3019 (EC 1.14.13.30), no gene assigned. PMID 11368003, 9799565, 9862787.
- dioxygen + proton + NADPH(4-) + 12-oxo-20-dihydroxy-leukotriene B4 → water + NADP(3-) + 12-oxo-20-trihydroxy-leukotriene B4 in the cytoplasm. RE3020 (EC 1.14.13.30), no gene assigned. PMID 11368003, 9799565, 9862787.
- 12-oxo-20-trihydroxy-leukotriene B4 ⇌ water + proton + 12-oxo-20-carboxy-leukotriene B4 in the cytoplasm. RE3022, no gene assigned. PMID 11368003, 9799565, 9862787.
- 12-oxo-20-dihydroxy-leukotriene B4 ⇌ water + 12,20-dioxo-leukotriene B4 in the cytoplasm. RE3021, no gene assigned. PMID 11368003, 9799565, 9862787.
- dioxygen + proton + 2 NADPH(4-) + Leukotriene B5 → water + 2 NADP(3-) + 20-hydroxy-leukotriene B4(1-) in the cytoplasm. RE3506 (EC 1.14.13.30), no gene assigned. PMID 8847485.
- prostaglandin H2(1-) ⇌ prostaglandin D2(1-) in the cytoplasm. Prostaglandin-H2 D-isomerase [Precursor] (EC 5.3.99.2), encoded by HPGDS [HGNC:17890] or PTGDS [HGNC:9592]. PMID 9065498, 9353279. noted on RER, but also cytoplasmic structures NJ
- prostaglandin D2(1-) ⇌ water + 15-deoxy-PGD2 in the cytoplasm. RE3422, no gene assigned. PMID 11786541, 8521498.
- prostaglandin H2(1-) ⇌ proton + malonaldehyde + 12S-HHTrE in the cytoplasm. RE1077 (EC 5.3.99.5), no gene assigned. PMID 11097184, 6440597, 6812567.
- prostaglandin E1(1-) ⇌ water + prostaglandin A1(1-) in the cytoplasm. RE3568, no gene assigned. PMID 234423.
- prostaglandin A1(1-) ⇌ prostaglandin C1(1-) in the cytoplasm. RE3556 (EC 5.3.3.9), no gene assigned. PMID 234423.
- prostaglandin C1(1-) ⇌ prostaglandin B1 in the cytoplasm. RE3565 (EC 5.3.3.9), no gene assigned. PMID 234423.
- glutathionate(1-) + prostaglandin A1(1-) ⇌ S-(PGA1)-glutathione in the cytoplasm. RE3557 (EC 2.5.1.18), no gene assigned. PMID 9755286.
- prostaglandin H1 ⇌ prostaglandin E1(1-) in the cytoplasm. RE3587 (EC 5.3.99.3), no gene assigned. PMID 9115911, 9732298.
- proton + NADH(2-) + 12-dehydro-leukotriene B4 ⇌ NAD(1-) + 10,11-dihydro-12-oxo-LTB4 in the cytoplasm. RE3430, encoded by CBR1 [HGNC:1548]. PMID 8244977, 9862787.
- water + NAD(1-) + 20-oxoleukotriene B4 ⇌ 2 proton + NADH(2-) + 20-hydroxy-20-oxoleukotriene B4(2-) in the cytoplasm. RE3012 (EC 1.2.1.3), encoded by ALDH3A1 [HGNC:405] or ALDH9A1 [HGNC:412]. PMID 11368003, 9799565, 9862787.
- NAD(1-) + 3(S),12(R)-dihydroxy-5-oxo-eicosa-8E,10E,14Z-trienoyl-CoA ⇌ proton + NADH(2-) + 3,5-dioxo-12(R)-hydroxy-eicosa-8E,10E,14Z-trienoyl-CoA in the cytoplasm. RE3338 (EC 1.1.1.35), encoded by HSD17B10 [HGNC:4800]. PMID 7649996.
- NAD(1-) + 3(S),12(S)-dihydroxy-5-oxo-eicosa-8E,10E,14Z-trienoyl-CoA ⇌ proton + NADH(2-) + 3,5-dioxo-12(S)-hydroxy-eicosa-8E,10E,14Z-trienoyl-CoA in the cytoplasm. RE3340 (EC 1.1.1.35), encoded by HSD17B10 [HGNC:4800]. PMID 7649996.
- NAD(1-) + 3(S),5(S),12(R)-trihydroxy-eicosa-8-trans-6,14-cis-trienoyl-CoA ⇌ proton + NADH(2-) + 3-oxo-5(S),12(R)-dihydroxy-eicosa-8-trans-6,14-cis-trienoyl-CoA in the cytoplasm. RE3448 (EC 1.1.1.35), encoded by HSD17B10 [HGNC:4800]. PMID 11368003, 9862787.
- NAD(1-) + 20-CoA-20-oxo-18R-hydroxyleucotriene B4 ⇌ proton + NADH(2-) + 18,20-dioxo-20-CoA-leukotriene B4 in the cytoplasm. RE3564 (EC 1.1.1.35), encoded by HSD17B10 [HGNC:4800]. PMID 12054595.
- 5 proton + 3 arachidonate + 5 superoxide ⇌ 4 water + 3 9-peroxy-5Z,7E,11Z,14Z-eicosatetraenoate in the cytoplasm. RE3449, no gene assigned. PMID 2123555.
- dioxygen + L-ascorbate + 9-peroxy-5Z,7E,11Z,14Z-eicosatetraenoate → monodehydro-L-ascorbate(1-) + 9,11-cycloperoxy-5-hydroperoxy-6E,14Z-eicosadienoate in the cytoplasm. RE3451, no gene assigned. PMID 2123555.
- 2 L-ascorbate + 9,11-cycloperoxy-5-hydroperoxy-6E,14Z-eicosadienoate ⇌ water + 2 dehydroascorbide(1-) + 5,9,11-trihydroxyprosta-6E,14Z-dien-1-oate in the cytoplasm. RE3450, no gene assigned. PMID 2123555.
- 11,15-cyclo-12,14-cycloperoxy-8-hydroperoxy-5Z,9E-eicosadienoic + 2 L-ascorbate ⇌ water + 11,15-cyclo-8,12,14-trihydroxy-(5Z,9E)-eicosadienoic acid + 2 dehydroascorbide(1-) in the cytoplasm. RE3453, no gene assigned. PMID 2123555.
- 2 L-ascorbate + 5,9-cyclo-6,8-cycloperoxy-12-hydroperoxy-(10E,14Z)-eicosadienoic acid ⇌ water + 2 dehydroascorbide(1-) + 5,9-cyclo-6,8,12-trihydroxy-(10E,14Z)-eicosadienoic acid in the cytoplasm. RE3456, no gene assigned. PMID 2123555.
- proton + 9,11-cycloperoxy-15-hydroperoxy-5Z,13E-eicosadienoate + 2 L-ascorbate ⇌ water + prostaglandin F2alpha + 2 dehydroascorbide(1-) in the cytoplasm. RE3459, no gene assigned. PMID 2123555.
- 15(S)-hydroperoxy-EPE + L-ascorbate ⇌ water + 15(S)-HEPE + dehydroascorbide(1-) in the cytoplasm. RE3490, no gene assigned. PMID 11034610.
- 5-hydroperoxy-EPA + L-ascorbate ⇌ water + 5-HEPE + dehydroascorbide(1-) in the cytoplasm. RE3493, no gene assigned. PMID 6330066.
- 15-hydroperoxyeicosa-8Z,11Z,13E-trienoate + L-ascorbate ⇌ water + 15-hydroxy-(8Z,11Z,13E)-eicosatrienoate + dehydroascorbide(1-) in the cytoplasm. RE3570, no gene assigned. PMID 10617998, 1329675.
- 5 proton + 3 arachidonate + 5 superoxide ⇌ 4 water + 3 12-peroxy-5Z,8Z,10E,14Z-eicosatetraenoate in the cytoplasm. RE3452, no gene assigned. PMID 2123555.
- dioxygen + L-ascorbate + 12-peroxy-5Z,8Z,10E,14Z-eicosatetraenoate → monodehydro-L-ascorbate(1-) + 11,15-cyclo-12,14-cycloperoxy-8-hydroperoxy-5Z,9E-eicosadienoic in the cytoplasm. RE3454, no gene assigned. PMID 2123555.
- 5 dioxygen + 4 arachidonate → 2 water + 4 8-peroxy-5Z,9E,11Z,14Z-eicosatetraenoate in the cytoplasm. RE3455, no gene assigned. PMID 2123555.
- dioxygen + L-ascorbate + 8-peroxy-5Z,9E,11Z,14Z-eicosatetraenoate → monodehydro-L-ascorbate(1-) + 5,9-cyclo-6,8-cycloperoxy-12-hydroperoxy-(10E,14Z)-eicosadienoic acid in the cytoplasm. RE3457, no gene assigned. PMID 2123555.
- 5 proton + 3 arachidonate + 5 superoxide ⇌ 4 water + 3 11-peroxy-5Z,8Z,12E,14Z-eicosatetraenoate in the cytoplasm. RE3458, no gene assigned. PMID 2123555.
- dioxygen + L-ascorbate + 11-peroxy-5Z,8Z,12E,14Z-eicosatetraenoate → monodehydro-L-ascorbate(1-) + 9,11-cycloperoxy-15-hydroperoxy-5Z,13E-eicosadienoate in the cytoplasm. RE3460, no gene assigned. PMID 2123555.
- water + 1-lyso-2-arachidonoyl-phosphatidate ⇌ hydrogenphosphate + 2-arachidonoylglycerol in the cytoplasm. RE2051 (EC 3.1.3.4), encoded by PLPP1 [HGNC:9228] or PLPP3 [HGNC:9229]. PMID 11641243.
- dioxygen + 2-arachidonoylglycerol → 12-hydroperoxyeicosatetraenoate glyceryl ester in the cytoplasm. RE2050 (EC 1.14.99.1), no gene assigned. PMID 12244105.
- water + 1-lyso-2-arachidonoyl-phosphatidate ⇌ hydrogenphosphate + 2-arachidonoylglycerol in the Golgi apparatus. RE2051 (EC 3.1.3.4), encoded by PLPP3 [HGNC:9229]. PMID 11641243.
- water + 1-lyso-2-arachidonoyl-phosphatidate ⇌ hydrogenphosphate + 2-arachidonoylglycerol in the endoplasmic reticulum. RE2051 (EC 3.1.3.4), encoded by PLPP3 [HGNC:9229]. PMID 11641243.
- dioxygen + 2-arachidonoylglycerol → 12-hydroperoxyeicosatetraenoate glyceryl ester in the endoplasmic reticulum. RE2050 (EC 1.14.99.1), encoded by PTGS1 [HGNC:9604] or PTGS2 [HGNC:9605]. PMID 12244105.
- water + prostaglandin D2-1-glyceryl ester ⇌ proton + prostaglandin E2(1-) + glycerol in the cytoplasm. RE2067, no gene assigned. PMID 11447235.
- water + Prostaglandin PGE2 3-glyceryl ester ⇌ proton + prostaglandin E2(1-) + glycerol in the cytoplasm. RE2068, no gene assigned. PMID 11447235.
- prostaglandin E2(1-) ⇌ water + prostaglandin B2 in the cytoplasm. RE2069, no gene assigned. PMID 11447235.
- prostaglandin C2 ⇌ prostaglandin B2 in the cytoplasm. RE3567 (EC 5.3.3.9), no gene assigned. PMID 234423.
- prostaglandin E2(1-) + proton ⇌ water + prostaglandin A2 in the mitochondrion. RE2078, no gene assigned. PMID 10200320, 234423.
- glutathionate(1-) + prostaglandin A2 ⇌ S-(PGA2)-glutathione + proton in the mitochondrion. RE3554 (EC 2.5.1.18), encoded by GSTK1 [HGNC:16906] or GSTZ1 [HGNC:4643] or MGST1 [HGNC:7061]. PMID 9755286.
- prostaglandin J2 ⇌ water + 15-deoxy-prostaglandin J2 in the cytoplasm. RE2080, no gene assigned. PMID 10200320, 11786541, 8521498.
- delta12-Prostaglandin J2 ⇌ water + 15-deoxy-prostaglandin J2 in the cytoplasm. RE3423, no gene assigned. PMID 11786541, 8521498.
- acetyl-CoA(4-) + leukotriene E4(1-) ⇌ coenzyme A(4-) + proton + N-acetyl-leukotriene E4 in the nucleus. RE2360, encoded by NAA10 [HGNC:18704]. PMID 10833489, 9526099, 9755286, 9870464.
- NAD(1-) + leukotriene B4(1-) ⇌ proton + NADH(2-) + 12-dehydro-leukotriene B4 in the endoplasmic reticulum. RE3010 (EC 1.1.1.184), no gene assigned. PMID 11368003, 9799565, 9862787.
- glutathionate(1-) + 12-dehydro-leukotriene B4 ⇌ 12-oxo-c-LTB3 in the endoplasmic reticulum. RE1818 (EC 2.5.1.18), encoded by MGST1 [HGNC:7061] or MGST2 [HGNC:7063] or MGST3 [HGNC:7064]. PMID 8244977.
- dioxygen + proton + NADPH(4-) + 12-dehydro-leukotriene B4 → water + NADP(3-) + 12-oxo-20-hydroxy-leukotriene B4 in the endoplasmic reticulum. RE3018 (EC 1.14.13.30), encoded by (CYP2B6 [HGNC:2615] and POR [HGNC:9208]) or (CYP4F3 [HGNC:2646] and POR [HGNC:9208]) or (CYP4F22 [HGNC:26820] and POR [HGNC:9208]). PMID 11368003, 9799565, 9862787.
- dioxygen + proton + NADPH(4-) + 12-oxo-20-hydroxy-leukotriene B4 → water + NADP(3-) + 12-oxo-20-dihydroxy-leukotriene B4 in the endoplasmic reticulum. RE3019 (EC 1.14.13.30), encoded by (CYP2B6 [HGNC:2615] and POR [HGNC:9208]) or (CYP4F3 [HGNC:2646] and POR [HGNC:9208]) or (CYP4F22 [HGNC:26820] and POR [HGNC:9208]). PMID 11368003, 9799565, 9862787.
- dioxygen + proton + NADPH(4-) + 12-oxo-20-dihydroxy-leukotriene B4 → water + NADP(3-) + 12-oxo-20-trihydroxy-leukotriene B4 in the endoplasmic reticulum. RE3020 (EC 1.14.13.30), encoded by (CYP2B6 [HGNC:2615] and POR [HGNC:9208]) or (CYP4F3 [HGNC:2646] and POR [HGNC:9208]) or (CYP4F22 [HGNC:26820] and POR [HGNC:9208]). PMID 11368003, 9799565, 9862787.
- proton + NADPH(4-) + 5-oxo-6E-12-epi-leukotriene B4 ⇌ NADP(3-) + 6,7-dihydro-5-oxo-12-epi-leukotriene B in the endoplasmic reticulum. RE3308 (EC 1.14.14.1), no gene assigned. PMID 9694844.
- ATP(4-) + coenzyme A(4-) + 6,7-dihydro-5-oxo-12-epi-leukotriene B ⇌ AMP(2-) + diphosphate(3-) + 5-oxo-12(R)-hydroxy-eicosa-8E,10E,14Z-trienoyl-CoA in the endoplasmic reticulum. RE3335 (EC 6.2.1.3), encoded by SLC27A2 [HGNC:10996] or ACSL6 [HGNC:16496] or ACSL5 [HGNC:16526] or ACSL1 [HGNC:3569] or ACSL3 [HGNC:3570] or ACSL4 [HGNC:3571]. PMID 9784915. IT - fixed proton
- ATP(4-) + coenzyme A(4-) + 6,7-dihydro-5-oxo-12-epi-leukotriene B ⇌ AMP(2-) + diphosphate(3-) + 5-oxo-12(S)-hydroxy-eicosa-8E,10E,14Z-trienoyl-CoA in the endoplasmic reticulum. RE3345 (EC 6.2.1.3), encoded by SLC27A2 [HGNC:10996] or ACSL6 [HGNC:16496] or ACSL5 [HGNC:16526] or ACSL1 [HGNC:3569] or ACSL3 [HGNC:3570] or ACSL4 [HGNC:3571]. PMID 9784915. IT - fixed proton
- ATP(4-) + coenzyme A(4-) + 10,11-dihydro-12-epi-leukotriene B4 ⇌ AMP(2-) + diphosphate(3-) + 10,11-dihydro-LTB4-CoA in the endoplasmic reticulum. RE3446 (EC 6.2.1.3), encoded by SLC27A2 [HGNC:10996] or ACSL6 [HGNC:16496] or ACSL5 [HGNC:16526] or ACSL1 [HGNC:3569] or ACSL3 [HGNC:3570] or ACSL4 [HGNC:3571]. PMID 9784915. IT - fixed proton
- ATP(4-) + coenzyme A(4-) + 20-hydroxy-20-oxoleukotriene B4(2-) ⇌ AMP(2-) + diphosphate(3-) + 20-CoA-20-oxo-leukotriene B4 in the endoplasmic reticulum. RE3562 (EC 6.2.1.3), encoded by SLC27A2 [HGNC:10996] or ACSL6 [HGNC:16496] or ACSL5 [HGNC:16526] or ACSL1 [HGNC:3569] or ACSL3 [HGNC:3570] or ACSL4 [HGNC:3571]. PMID 9784915. IT - fixed proton
- NADP(3-) + 6,7-dihydro-leukotriene B4 ⇌ proton + NADPH(4-) + 6,7-dihydro-5-oxo-leukotriene B4 in the endoplasmic reticulum. RE3310 (EC 1.14.14.1), no gene assigned. PMID 9694844.
- dioxygen + arachidonate + proton + NADPH(4-) → water + NADP(3-) + 12 hydroxy arachidonic acid in the endoplasmic reticulum. cytochrome P450 4B1 (EC 1.14.14.1), encoded by CYP4B1 [HGNC:2644] and POR [HGNC:9208] or CYP4F12 [HGNC:18857] and POR [HGNC:9208]. PMID 11996015, 15579107, 2574990. _12 hydroxylation of arachidonic acid NJ
- dioxygen + arachidonate + proton + NADPH(4-) → water + NADP(3-) + 20-HETE(1-) in the endoplasmic reticulum. cytochrome p450 4F12/4F2, encoded by (CYP2B6 [HGNC:2615] and POR [HGNC:9208]) or (CYP4A11 [HGNC:2642] and POR [HGNC:9208]) or (CYP4F3 [HGNC:2646] and POR [HGNC:9208]). PMID 15579107. omega hydroxylation of arachidonic acid NJ
- dioxygen + proton + NADPH(4-) + leukotriene B4(1-) → water + NADP(3-) + 20-hydroxy-leukotriene B4(1-) in the endoplasmic reticulum. cytochrome p450 4F12/4F2, encoded by CYP4F2 [HGNC:2645] and POR [HGNC:9208] or CYP4F12 [HGNC:18857] and POR [HGNC:9208] or CYP4F3 [HGNC:2646] and POR [HGNC:9208]. PMID 15145985, 15579107, 8026587, 8486631. omega hydroxylation of leukotriene B4 - see CYP4F3 NJ
- 1.5 dioxygen + NADPH(4-) + 20-hydroxy-leukotriene B4(1-) → 2 water + NADP(3-) + 20-hydroxy-20-oxoleukotriene B4(2-) in the endoplasmic reticulum. cytochrome p450 leukotriene B4, no gene assigned. PMID 11160764, 2172735, 3001504. further oxidation of omega hydroxy LTB4 (leukotriene B4) stoichiometry inferrered - explicity primary literature refs not found NJ
- water + NAD(1-) + 20-oxoleukotriene B4 ⇌ 2 proton + NADH(2-) + 20-hydroxy-20-oxoleukotriene B4(2-) in the endoplasmic reticulum. RE3012 (EC 1.2.1.3), encoded by ALDH3A2 [HGNC:403] or ALDH3A1 [HGNC:405]. PMID 11368003, 9799565, 9862787.
- water + proton + 20-hydroxy-20-oxoleukotriene B4(2-) ⇌ 20-trihydroxy-leukotriene-B4 in the endoplasmic reticulum. RE3016, no gene assigned. PMID 11368003, 9799565, 9862787.
- NAD(1-) + 20-hydroxy-leukotriene B4(1-) ⇌ proton + NADH(2-) + 20-oxoleukotriene B4 in the endoplasmic reticulum. RE3011 (EC 1.1.1.1), no gene assigned. PMID 11368003, 9799565, 9862787.
- water + 20-oxoleukotriene B4 ⇌ 20-dihydroxyleukotriene B4 in the endoplasmic reticulum. RE3017, no gene assigned. PMID 11368003, 9799565, 9862787.
- dioxygen + proton + NADPH(4-) + 20-dihydroxyleukotriene B4 → water + NADP(3-) + 20-trihydroxy-leukotriene-B4 in the endoplasmic reticulum. RE3015 (EC 1.14.13.30), encoded by (CYP2B6 [HGNC:2615] and POR [HGNC:9208]) or (CYP4F3 [HGNC:2646] and POR [HGNC:9208]) or (CYP4F22 [HGNC:26820] and POR [HGNC:9208]). PMID 11368003, 9799565, 9862787.
- dioxygen + proton + NADPH(4-) + 20-hydroxy-leukotriene B4(1-) → water + NADP(3-) + 20-dihydroxyleukotriene B4 in the endoplasmic reticulum. RE3014 (EC 1.14.13.30), encoded by (CYP2B6 [HGNC:2615] and POR [HGNC:9208]) or (CYP4F3 [HGNC:2646] and POR [HGNC:9208]) or (CYP4F22 [HGNC:26820] and POR [HGNC:9208]). PMID 11368003, 9799565, 9862787.
- dioxygen + arachidonate + proton + NADPH(4-) → water + NADP(3-) + 18 hydroxy arachidonic acid in the endoplasmic reticulum. cytochrome p450 4F8, encoded by CYP4F8 [HGNC:2648]. PMID 10405341, 15579107. w-2 hydroxylation of arachidonic acid -> 19R-Hydroxyprostaglandins NJ
- 2 dioxygen + arachidonate + proton + NADPH(4-) → water + NADP(3-) + prostaglandin H2(1-) in the endoplasmic reticulum. Prostaglandin G/H synthase (EC 1.14.99.1), encoded by PTGS1 [HGNC:9604] or PTGS2 [HGNC:9605]. PMID 14511332, 1907252.
- prostaglandin H2(1-) ⇌ prostaglandin D2(1-) in the endoplasmic reticulum. Prostaglandin-H2 D-isomerase [Precursor] (EC 5.3.99.2), encoded by HPGDS [HGNC:17890] or PTGDS [HGNC:9592]. PMID 9065498, 9353279. noted on RER, but also cytoplasmic structures NJ
- prostaglandin D2(1-) ⇌ water + prostaglandin J2 in the endoplasmic reticulum. RE2079, no gene assigned. PMID 10200320, 11786541, 8521498, 9755286.
- prostaglandin J2 ⇌ delta12-Prostaglandin J2 in the endoplasmic reticulum. RE3421, no gene assigned. PMID 11786541, 8521498.
- prostaglandin D2(1-) ⇌ water + delta12-Prostaglandin J2 in the endoplasmic reticulum. RE3524, no gene assigned. PMID 9755286.
- glutathionate(1-) + delta12-Prostaglandin J2 ⇌ S-(9-deoxy-delta9,12-PGD2)-glutathione in the endoplasmic reticulum. RE3534 (EC 2.5.1.18), encoded by MGST1 [HGNC:7061] or MGST2 [HGNC:7063] or MGST3 [HGNC:7064]. PMID 9755286.
- glutathionate(1-) + prostaglandin J2 ⇌ S-(PGJ2)-glutathione in the endoplasmic reticulum. RE3533 (EC 2.5.1.18), encoded by MGST1 [HGNC:7061] or MGST2 [HGNC:7063] or MGST3 [HGNC:7064]. PMID 9755286.
- prostaglandin D2(1-) + L-ascorbate ⇌ water + 9-deoxy-delta12-PGD2 + dehydroascorbide(1-) in the endoplasmic reticulum. RE3535, no gene assigned. PMID 9755286.
- glutathionate(1-) + 9-deoxy-delta12-PGD2 ⇌ S-(9-deoxy-delta12-PGD2)-glutathione in the endoplasmic reticulum. RE3532 (EC 2.5.1.18), encoded by MGST1 [HGNC:7061] or MGST2 [HGNC:7063] or MGST3 [HGNC:7064]. PMID 9755286.
- prostaglandin H2(1-) ⇌ prostaglandin E2(1-) in the endoplasmic reticulum. Prostaglandin E synthase (EC 5.3.99.3), encoded by PTGES2 [HGNC:17822] or PTGES [HGNC:9599]. PMID 11847219.
- prostaglandin H2(1-) ⇌ prostaglandin I2(1-) in the endoplasmic reticulum. Prostaglandin I2 synthase (EC 5.3.99.4), encoded by PTGIS [HGNC:9603]. PMID 2120373, 2491846.
- water + prostaglandin I2(1-) ⇌ 6-oxo-prostaglandin F1alpha in the endoplasmic reticulum. RE2958, no gene assigned. PMID 10534257.

Subsystem: Eicosanoid metabolism